A lipid-related gene of Macaca mulatta (LIPID MAPS Proteome Database).

EC Number: 1.11.1.9
Summary: This gene product belongs to the glutathione peroxidase family, which functions in the detoxification of hydrogen peroxide. The active site of this enzyme contains a selenocysteine residue, which is encoded by UGA that normally signals translation termination. This gene is highly expressed in the kidney where it may play a role in protecting the kidney from oxidative damage. [provided by RefSeq, Jul 2008]
KEGG pathways: Arachidonic acid metabolism; Glutathione metabolism; Thyroid hormone synthesis
GO function: glutathione binding (IDA); glutathione peroxidase activity (ISS); selenium binding (ISS)
GO process: female pregnancy (IEP); glutathione metabolic process (IDA); hydrogen peroxide catabolic process (IDA); protein homotetramerization (ISS); response to corticosterone (IEP); response to drug (IEP); response to molecule of fungal origin (IEP); response to organic cyclic compound (IEP); response to organic substance (IEP); response to selenium ion (IEP)
GO component: extracellular space (ISS)
Domains: Glutathione peroxidase; Glutathione peroxidase active site; Glutathione peroxidase conserved site; Thioredoxin-like fold

Together, these records describe Gpx3, glutathione peroxidase 3 (Macaca mulatta).